MIR433: innate immunity interactions
Curated in InnateDB. Organism: Homo sapiens.

- MICB interacts with MIR433 (transcriptional regulation; MIR433 rna, MICB rna). enzymatic study, epithelial cell, prostate cancer cell line, PMID 20694010